ELI_12480 - Sphingomonadales
Sphingomonadales, RegPrecise 3

Biological process: Multidrug resistance; Multidrug efflux
Regulator family: GntR/Others
Regulator type: Transcription factor
Genomes: Erythrobacter sp. NAP1 (9 genes); Novosphingobium aromaticivorans DSM 12444 (6 genes); Erythrobacter litoralis HTCC2594 (7 genes); Sphingopyxis alaskensis RB2256 (7 genes); Sphingomonas wittichii RW1 (5 genes); Sphingobium japonicum UT26S (7 genes)
Most common sites: AGGCGCTTTACACAAGTAACACACCA, GGCTGTATTATGGCACTGAAGCACCT, GGCTGTATTAGGCTGCTAACACAGTG, GCGTGTTTTAGATCACTAATACAGTA, GGGTGACTTATACGTATAACACACTT, AAGTGTGTTATATGTATAGCACGCTA

Regulated gene orthologs, most conserved first:
- ELI_12480 (Transcriptional regulator, GntR family): 6 of 6 genomes (NAP1_13568, Saro_0164, ELI_12480, Sala_0952, Swit_0076, SJA_C1-23280)
- ELI_11155 (Uncharacterized protein involved in tellurite resistance): 6 of 6 genomes (NAP1_15233, Saro_2959, ELI_11155, Sala_2308, Swit_0261, SJA_C1-07830)
- ELI_11160 (hypothetical protein): 6 of 6 genomes (NAP1_15228, Saro_2958, ELI_11160, Sala_2309, Swit_0260, SJA_C1-07820)
- rndA (RND family efflux transporter MFP subunit): 6 of 6 genomes (NAP1_12603, Saro_0040, ELI_13485, Sala_0471, Swit_4745, SJA_C1-02860)
- rndB (RND multidrug efflux transporter transmembrane subunit): 6 of 6 genomes (NAP1_12598, Saro_0039, ELI_13490, Sala_0472, Swit_4744, SJA_C1-02870)
- COG2733 (Predicted membrane protein): 5 of 6 genomes (NAP1_12593, Saro_0038, ELI_13495, Sala_0473, SJA_C1-02880)
- pbp (penicillin-binding protein): 4 of 6 genomes (NAP1_01960, ELI_02675, Sala_1453, SJA_C1-22810)
